# Bepranemab (USAN/INN)
KEGG drug D12228

[Properties]
- Formula: C6482H10008N1702O2045S44
- Exact mass: 145819.9164
- Mol weight: 145909.93
- Type: Peptide Monoclonal antibody
- Sequence: (Heavy chain) EVQLQESGPG LVKPSETLSL TCTVSGFSLT SNDIAWIRQP PGKGLEWMGT IWTDGSTNYN TAVQSRVTIS VDTSKNQFSL KLSSVTAADT AVYYCARHRL YYGAFDYWGQ GTMVTVSSAS TKGPSVFPLA PCSRSTSEST AALGCLVKDY FPEPVTVSWN SGALTSGVHT FPAVLQSSGL YSLSSVVTVP SSSLGTKTYT CNVDHKPSNT KVDKRVESKY GPPCPPCPAP EFLGGPSVFL FPPKPKDTLM ISRTPEVTCV VVDVSQEDPE VQFNWYVDGV EVHNAKTKPR EEQFNSTYRV VSVLTVLHQD WLNGKEYKCK VSNKGLPSSI EKTISKAKGQ PREPQVYTLP PSQEEMTKNQ VSLTCLVKGF YPSDIAVEWE SNGQPENNYK TTPPVLDSDG SFFLYSRLTV DKSRWQEGNV FSCSVMHEAL HNHYTQKSLS LSLGK (Light chain) DIVMTQTPLS LSVTPGQPAS ISCRSSQSLE YSDGYTYLEW YLQKPGQSPQ LLIYEVSNRF SGVPDRFSGS GSGTDFTLKI SRVEAEDVGV YYCFQATHNP YTFGQGTKLE IKRTVAAPSV FIFPPSDEQL KSGTASVVCL LNNFYPREAK VQWKVDNALQ SGNSQESVTE QDSKDSTYSL SSTLTLSKAD YEKHKVYACE VTHQGLSSPV TKSFNRGEC (Disulfide bridge: H22-H95, H132-L219, H145-H201, H224-H'224, H227-H'227, H259-H319, H365-H423, H'22-H'95, H'132-L'219, H'201-H'145, H'259-H'319, H'365-H'423, L23-L93, L139-L199, L'23-L'93, L'139-L'199)

[Efficacy]
- Anti-tau protein antibody

[Targets]
- MAPT (TAU)

[Pathways of the targets]
- MAPK signaling pathway (hsa04010)
- Alzheimer disease (hsa05010)
- Pathways of neurodegeneration - multiple diseases (hsa05022)

[Classification]
- Target-based classification of drugs > Not elsewhere classified > Cellular process > Cytoskeleton > MAPT (TAU)

[Comment]
- Treatment of progressive supranuclear palsy and Alzheimer's disease

[Cross-references]
- CAS: 2244960-75-4
- PubChem: 497620641
- » Japanese version   » Back
